cyanurate degradation

3 reactions in ModelSEED biochemistry, ordered through shared intermediates.

1. urea-1-carboxylate amidohydrolase (rxn00002): H2O + 3 H+ + Allophanate => 2 CO2 + 2 NH3. EC 3.5.1.54
2. biuret amidohydrolase (rxn03849): NH3 + Allophanate => H2O + Biuret. EC 3.5.1.84
3. cyanuric acid amidohydrolase (rxn05057): H2O + Cyanuric acid => CO2 + Biuret. EC 3.5.2.15

Classes: Atrazine Degradation; s-Triazine Degredation; Aromatic Compound Degradation; Degradation/Utilization/Assimilation

Contained in: superpathway of atrazine degradation